PFKL (Homo sapiens): relations recorded in PathBank
These relations were computed from reaction records, so a cited paper may support only one of the underlying steps.

PFKL catalyses a step that follows the step catalysed by ACSS2 [PMID 7061426, 7150652, 8717435, 16906315]; ITPK1; NME6 [PMID 1735445, 1988962, 2355017, 6361812, 7892212]; NMNAT2; PIK3CA.
PFKL catalyses a step that precedes the step catalysed by GUK1; NME6 [PMID 1735445, 1988962, 2355017, 6361812, 7892212]; NT5C.